Lipoate_biosynthesis

Organism: multiple species (generic pathway)
Source: PANTHER Pathway P02750

The biosynthesis of the cofactor lipoate. Lipoate is active when bound to its congnate proteins and functions to bind and transport acyl groups via a thioester linkage.
Website=www.biocyc.org/Ecoli/Pathways/
Reference: Voet and Voet (textbook) Biochemistry

Steps (the source gives no order; links and order are inferred where one step's product is used by another), forming a cycle whose starting point here is arbitrary:

(1) State transition
Equation: 2 SAM + octanoyl-ACP → Lipoyl-ACP + 2 methyladenosyl + 2 methionine
Catalysed by: Lipoate synthase
Where:
  Lipoate synthase: family of Homo sapiens LIAS; Aquifex aeolicus VF5 lipA; Arabidopsis thaliana LIP1, LIP1P; Bacillus subtilis subsp. subtilis str. 168 lipA; Bos taurus LIAS; Caenorhabditis elegans lias-1; Canis lupus familiaris LIAS; Chlamydia trachomatis D/UW-3/CX lipA; Deinococcus radiodurans R1 = ATCC 13939 = DSM 20539 lipA; Drosophila melanogaster Las; Escherichia coli K-12 lipA; Halobacterium salinarum NRC-1 lipA; Leishmania major LmjF19.0350; Macaca mulatta LIAS; Mus musculus Lias; Mycobacterium tuberculosis H37Rv lipA; Oryza sativa Japonica Group LIP1P-1; Pan troglodytes LIAS; Pseudomonas aeruginosa PAO1 lipA; Pyrobaculum aerophilum str. IM2 lipA; Rattus norvegicus Lias; Saccharolobus solfataricus P2 lipA; Saccharomyces cerevisiae S288C LIP5; Schizosaccharomyces pombe 972h- lip5; Streptomyces coelicolor A3(2) lipA; Synechocystis sp. PCC 6803 substr. Kazusa lipA2, lipA1
Leads to: step 2

(2) State transition
Equation: Lipoyl-ACP + Apo Lipoyl dependent proteins → Lipoyl proteins + ACP
Catalysed by: Lipoyl-protein ligase
Where:
  Lipoyl-protein ligase: family of Anopheles gambiae 3289702; Arabidopsis thaliana LIP2P; Deinococcus radiodurans R1 = ATCC 13939 = DSM 20539 lipB; Drosophila melanogaster Lipt2; Escherichia coli K-12 lipB; Mus musculus Lipt2; Mycobacterium tuberculosis H37Rv lipB; Pseudomonas aeruginosa PAO1 lipB; Pyrobaculum aerophilum str. IM2 lipB; Rattus norvegicus Lipt2; Saccharomyces cerevisiae S288C LIP2; Schizosaccharomyces pombe 972h- SPAC4F10.05c; Streptomyces coelicolor A3(2) lipB; Synechocystis sp. PCC 6803 substr. Kazusa lipB
Leads to: step 3

(3) State transition
Equation: Octanoic Acid + ACP → octanoyl-ACP
Catalysed by: ACP Acyltransferase
Leads to: step 1

Genes (1): LIAS